Smallbone2013 - E.coli metabolic model with linlog rate law (BioModels BIOMD0000000469): Reactions with no subsystem (part 1 of 2)
Organism: Escherichia coli
376 reactions.

reaction | equation | compartment | EC | gene rule | PMID
r_0301: adenylate kinase | AMP + ATP ⇌ 2 ADP | cell | 2.7.4.3 | - | -
r_0388: Carbamate kinase | ATP + CO2 + Ammonium ⇌ ADP + Carbamoyl phosphate | cell | 2.7.2.2 | - | -
r_0368: aspartate carbamoyltransferase | L-Aspartate + Carbamoyl phosphate ⇌ N-Carbamoyl-L-aspartate + Phosphate | cell | 2.1.3.2 | - | -
r_0511: dihydroorotase | N-Carbamoyl-L-aspartate ⇌ (S)-Dihydroorotate | cell | 3.5.2.3 | - | -
r_0501: dihydoorotic acid dehydrogenase (quinone8) | (S)-Dihydroorotate + Ubiquinone-8 ⇌ Orotate + Ubiquinol-8 | cell | 1.3.3.1 | - | -
r_0512: dihydroorotic acid (menaquinone-8) | (S)-Dihydroorotate + Menaquinone 8 ⇌ Menaquinol 8 + Orotate | cell | 1.3.3.1 | - | -
r_0735: Glycolate oxidase | Glycolate + Menaquinone 8 ⇌ Glyoxylate + Menaquinol 8 | cell | - | - | -
r_0734: Glycolate oxidase | Glycolate + Ubiquinone-8 ⇌ Glyoxylate + Ubiquinol-8 | cell | - | - | -
r_0739: glyoxalate carboligase | 2 Glyoxylate ⇌ 2-Hydroxy-3-oxopropanoate + CO2 | cell | 4.1.1.47 | - | -
r_1335: tartronate semialdehyde reductase | 2-Hydroxy-3-oxopropanoate + NADH ⇌ (R)-Glycerate + NAD+ | cell | 1.1.1.60 | - | -
r_0697: glycerate kinase | ATP + (R)-Glycerate ⇌ D-Glycerate 2-phosphate + ADP | cell | 2.7.1.31 | - | -
r_0538: enolase | D-Glycerate 2-phosphate ⇌ Phosphoenolpyruvate | cell | 4.2.1.11 | - | -
r_0100: 3-deoxy -D-manno-octulosonic -acid 8-phosphate synthase | D-Arabinose 5-phosphate + Phosphoenolpyruvate ⇌ 3-Deoxy-D-manno-octulosonate 8-phosphate + Phosphate | cell | 4.1.2.16 | - | -
r_0106: 3-deoxy-manno-octulosonate-8-phosphatase | 3-Deoxy-D-manno-octulosonate 8-phosphate ⇌ 3-Deoxy-D-manno-2-octulosonate + Phosphate | cell | 3.1.3.45 | - | -
r_0105: 3-deoxy-manno-octulosonate cytidylyltransferase | CTP + 3-Deoxy-D-manno-2-octulosonate ⇌ CMP-3-deoxy-D-manno-octulosonate + Diphosphate | cell | 2.7.7.38 | - | -
r_0102: 3-deoxy-D-manno-octulosonic acid transferase | CMP-3-deoxy-D-manno-octulosonate + 2,3,2'3'-Tetrakis(beta-hydroxymyristoyl)-D-glucosaminyl-1,6-beta-D-glucosamine 1,4'-bisphosphate ⇌ CMP + KDO-lipid IV(A) | cell | - | - | -
r_0103: 3-deoxy-D-manno-octulosonic acid transferase | CMP-3-deoxy-D-manno-octulosonate + KDO-lipid IV(A) ⇌ CMP + KDO(2)-lipid IV(A) | cell | - | - | -
r_2584: growth | 0.000223 10-Formyltetrahydrofolate + 2.6e-05 [2Fe-2S] iron-sulfur cluster + 0.000223 2-Octaprenyl-6-hydroxyphenol + 0.00026 [4Fe-4S] iron-sulfur cluster + 0.5137 L-Alanine + 0.000223 S-Adenosyl-L-methionine + 0.2958 L-Arginine + 0.2411 L-Asparagine + 0.2411 L-Aspartate + 54.12 ATP + 0.000122 bis-molybdopterin guanine dinucleotide + 2e-06 Biotin + 0.005205 Calcium + 0.005205 Chloride + 0.000576 CoA + 2.5e-05 Co2+ + 0.1335 CTP + 0.000709 Cu2+ + 0.09158 L-Cysteine + 0.02617 dATP + 0.02702 dCTP + 0.02702 dGTP + 0.02617 dTTP + 0.000223 FAD + 0.006715 Fe2+ + 0.007808 Fe3+ + 0.2632 L-Glutamine + 0.2632 L-Glutamate + 0.6126 Glycine + 0.2151 GTP + 0.09474 L-Histidine + 0.2905 L-Isoleucine + 0.1952 potassium + 0.4505 L-Leucine + 0.3432 L-Lysine + 0.1537 L-Methionine + 0.008675 magnesium + 0.000223 5,10-Methylenetetrahydrofolate + 0.000691 Mn2+ + 7e-06 Molybdate + 0.001831 NAD+ + 0.000447 NADP+ + 0.01301 Ammonium + 0.000323 nickel + 0.06382 phosphatidylethanolamine (dihexadecanoyl, n-C16:0) + 0.07521 phosphatidylethanolamine (dihexadec-9enoyl, n-C16:1) + 0.1853 L-Phenylalanine + 0.000223 Protoheme + 0.2211 L-Proline + 0.000223 Pyridoxal 5'-phosphate + 0.000223 Riboflavin + 0.2158 L-Serine + 0.000223 Siroheme + 0.004338 Sulfate + 0.000223 5,6,7,8-Tetrahydrofolate + 0.000223 Thiamine diphosphate + 0.2537 L-Threonine + 0.05684 L-Tryptophan + 0.1379 L-Tyrosine + 5.5e-05 Undecaprenyl diphosphate + 0.1441 UTP + 0.4232 L-Valine + 0.000341 Zinc + 0.01946 KDO(2)-lipid IV(A) + 0.01389 two disacharide linked murein units, pentapeptide crosslinked tetrapeptide (A2pm->D-ala) (middle of chain) → 53.95 ADP + 53.95 Phosphate + 0.7739 Diphosphate | cell | - | - | -
r_0101: 3-deoxy-D-arabino-heptulosonate 7-phosphate synthetase | D-Erythrose 4-phosphate + Phosphoenolpyruvate ⇌ 2-Dehydro-3-deoxy-D-arabino-heptonate 7-phosphate + Phosphate | cell | 4.1.2.15 | - | -
r_0099: 3-dehydroquinate synthase | 2-Dehydro-3-deoxy-D-arabino-heptonate 7-phosphate ⇌ 3-Dehydroquinate + Phosphate | cell | 4.2.3.4 | - | -
r_0098: 3-dehydroquinate dehydratase, irreversible | 3-Dehydroquinate ⇌ 3-Dehydroshikimate | cell | 4.2.1.10 | - | -
r_1304: shikimate dehydrogenase | 3-Dehydroshikimate + NADPH ⇌ NADP+ + Shikimate | cell | 1.1.1.25 | - | -
r_1305: shikimate kinase | ATP + Shikimate ⇌ ADP + Shikimate 5-phosphate | cell | 2.7.1.71 | - | -
r_0175: 3-phosphoshikimate 1-carboxyvinyltransferase | Phosphoenolpyruvate + Shikimate 5-phosphate ⇌ 5-O-(1-Carboxyvinyl)-3-phosphoshikimate + Phosphate | cell | 2.5.1.19 | - | -
r_0425: chorismate synthase | 5-O-(1-Carboxyvinyl)-3-phosphoshikimate ⇌ chorismate + Phosphate | cell | 4.2.3.5 | - | -
r_0181: 4-amino-4-deoxychorismate synthase | chorismate + L-Glutamine ⇌ 4-amino-4-deoxychorismate + L-Glutamate | cell | - | - | -
r_0182: 4-aminobenzoate synthase | 4-amino-4-deoxychorismate ⇌ 4-Aminobenzoate + Pyruvate | cell | - | - | -
r_0515: dihydropteroate synthase | 4-Aminobenzoate + 6-hydroxymethyl-dihydropterin pyrophosphate ⇌ Dihydropteroate + Diphosphate | cell | 2.5.1.15 | - | -
r_0505: dihydrofolate synthase | ATP + Dihydropteroate + L-Glutamate ⇌ ADP + 7,8-Dihydrofolate + Phosphate | cell | 6.3.2.12 | - | -
r_0504: dihydrofolate reductase | 7,8-Dihydrofolate + NADPH ⇌ NADP+ + 5,6,7,8-Tetrahydrofolate | cell | 1.5.1.3 | - | -
r_0143: 3-methyl-2-oxobutanoate hydroxymethyltransferase | 3-Methyl-2-oxobutanoate + 5,10-Methylenetetrahydrofolate ⇌ 2-Dehydropantoate + 5,6,7,8-Tetrahydrofolate | cell | 2.1.2.11 | - | -
r_0063: 2-dehydropantoate 2-reductase | 2-Dehydropantoate + NADPH ⇌ NADP+ + (R)-Pantoate | cell | 1.1.1.169 | - | -
r_1076: pantothenate synthase | beta-Alanine + ATP + (R)-Pantoate ⇌ AMP + (R)-Pantothenate + Diphosphate | cell | 6.3.2.1 | - | -
r_1075: pantothenate kinase | ATP + (R)-Pantothenate ⇌ D-4'-Phosphopantothenate + ADP | cell | 2.7.1.33 | - | -
r_1200: phosphopantothenate-cysteine ligase | D-4'-Phosphopantothenate + CTP + L-Cysteine ⇌ N-((R)-4-Phosphopantothenoyl)-L-cysteine + CMP + Diphosphate | cell | 6.3.2.5 | - | -
r_1201: phosphopantothenoylcysteine decarboxylase | N-((R)-4-Phosphopantothenoyl)-L-cysteine ⇌ CO2 + Pantetheine 4'-phosphate | cell | 4.1.1.36 | - | -
r_1074: pantetheine-phosphate adenylyltransferase | ATP + Pantetheine 4'-phosphate ⇌ Dephospho-CoA + Diphosphate | cell | 2.7.7.3 | - | -
r_0488: dephospho-CoA kinase | ATP + Dephospho-CoA ⇌ ADP + CoA | cell | 2.7.1.24 | - | -
r_0622: formate-tetrahydrofolate ligase | ATP + Formate + 5,6,7,8-Tetrahydrofolate ⇌ 10-Formyltetrahydrofolate + ADP + Phosphate | cell | 6.3.4.3 | - | -
r_0950: methenyltetrahydrofolate cyclohydrolase | 5,10-Methenyltetrahydrofolate ⇌ 10-Formyltetrahydrofolate | cell | 3.5.4.9 | - | -
r_1209: phosphoribosylaminoimidazolecarboxamide formyltransferase | 10-Formyltetrahydrofolate + 5-Amino-1-(5-Phospho-D-ribosyl)imidazole-4-carboxamide ⇌ 5-Formamido-1-(5-phospho-D-ribosyl)imidazole-4-carboxamide + 5,6,7,8-Tetrahydrofolate | cell | 2.1.2.3 | - | -
r_0726: glycine hydroxymethyltransferase, reversible | L-Serine + 5,6,7,8-Tetrahydrofolate ⇌ Glycine + 5,10-Methylenetetrahydrofolate | cell | 2.1.2.1 | - | -
r_0211: 5,10-methylenetetrahydrofolate reductase (NADH) | 5,10-Methylenetetrahydrofolate + NADH ⇌ 5-Methyltetrahydrofolate + NAD+ | cell | 1.5.1.20 | - | -
r_0954: methionine synthase | 5-Methyltetrahydrofolate + L-Homocysteine ⇌ L-Methionine + 5,6,7,8-Tetrahydrofolate | cell | 2.1.1.13 | - | -
r_0383: Biotin synthase | [2Fe-2S] iron-sulfur cluster + S-Adenosyl-L-methionine + Dethiobiotin ⇌ [2Fe-1S] desulfurated iron-sulfur cluster + Biotin + 5'-Deoxyadenosine + L-Methionine | cell | 2.8.1.6 | - | -
r_0186: 5'-deoxyadenosine nuclosidase | 5'-Deoxyadenosine ⇌ 5'-deoxyribose + Adenine | cell | - | - | -
r_1232: purine-nucleoside phosphorylase (Adenosine) | Adenine + alpha-D-Ribose 1-phosphate ⇌ Adenosine + Phosphate | cell | 2.4.2.1 | - | -
r_0292: adenosine kinase | Adenosine + ATP ⇌ ADP + AMP | cell | 2.7.1.20 | - | -
r_1288: S-adenosylhomocysteine nucleosidase | S-Adenosyl-L-homocysteine ⇌ Adenine + S-Ribosyl-L-homocysteine | cell | 3.2.2.9 | - | -
r_1291: S-ribosylhomocysteine cleavage enzyme | S-Ribosyl-L-homocysteine ⇌ 4,5-dihydroxy-2,3-pentanedione + L-Homocysteine | cell | - | - | -
r_0176: 4,5-dihydroxy-2,3-pentanedione cyclization (spontaneous) | 4,5-dihydroxy-2,3-pentanedione ⇌ (2R,4S)-2-methyl-2,4-dihydroxydihydrofuran-3-one | cell | - | - | -
r_0001: (2R,4S)-2-methyl-2,3,3,4-tetrahydroxytetrahydrofuran synthesis (spontaneous) | (2R,4S)-2-methyl-2,4-dihydroxydihydrofuran-3-one ⇌ (2R,4S)-2-methyl-2,3,3,4-tetrahydroxytetrahydrofuran | cell | - | - | -
r_0450: cystathionine b-lyase | L-Cystathionine ⇌ L-Homocysteine + Ammonium + Pyruvate | cell | 4.4.1.8 | - | -
r_0009: 1-deoxy-D-xylulose 5-phosphate synthase | Glyceraldehyde 3-phosphate + Pyruvate ⇌ CO2 + 1-deoxy-D-xylulose 5-phosphate | cell | - | - | -
r_0011: 1-deoxy-D-xylulose reductoisomerase | 1-deoxy-D-xylulose 5-phosphate + NADPH ⇌ 2-C-methyl-D-erythritol 4-phosphate + NADP+ | cell | - | - | -
r_0054: 2-C-methyl-D-erythritol 4-phosphate cytidylyltransferase | 2-C-methyl-D-erythritol 4-phosphate + CTP ⇌ 4-(cytidine 5'-diphospho)-2-C-methyl-D-erythritol + Diphosphate | cell | - | - | -
r_0178: 4-(cytidine 5'-diphospho)-2-C-methyl-D-erythritol kinase | 4-(cytidine 5'-diphospho)-2-C-methyl-D-erythritol + ATP ⇌ 2-phospho-4-(cytidine 5'-diphospho)-2-C-methyl-D-erythritol + ADP | cell | - | - | -
r_0053: 2-C-methyl-D-erythritol 2,4-cyclodiphosphate synthase | 2-phospho-4-(cytidine 5'-diphospho)-2-C-methyl-D-erythritol ⇌ 2-C-methyl-D-erythritol 2,4-cyclodiphosphate + CMP | cell | - | - | -
r_0084: 2C-methyl-D-erythritol 2,4 cyclodiphosphate dehydratase | 2-C-methyl-D-erythritol 2,4-cyclodiphosphate + 2 Flavodoxin reduced ⇌ 2 flavodoxin semi oxidized + 1-hydroxy-2-methyl-2-(E)-butenyl 4-diphosphate | cell | - | - | -
r_0014: 1-hydroxy-2-methyl-2-(E)-butenyl 4-diphosphate reductase (dmpp) | 1-hydroxy-2-methyl-2-(E)-butenyl 4-diphosphate + NADH ⇌ Dimethylallyl diphosphate + NAD+ | cell | - | - | -
r_0522: dimethylallyltranstransferase | Dimethylallyl diphosphate + Isopentenyl diphosphate ⇌ Geranyl diphosphate + Diphosphate | cell | 2.5.1.1 | - | -
r_0655: geranyltranstransferase | Geranyl diphosphate + Isopentenyl diphosphate ⇌ Farnesyl diphosphate + Diphosphate | cell | 2.5.1.10 | - | -
r_1063: Octaprenyl pyrophosphate synthase | Farnesyl diphosphate + 5 Isopentenyl diphosphate ⇌ all-trans-Octaprenyl diphosphate + 5 Diphosphate | cell | - | - | -
r_0775: Hydroxybenzoate octaprenyltransferase | 4-Hydroxybenzoate + all-trans-Octaprenyl diphosphate ⇌ 3-Octaprenyl-4-hydroxybenzoate + Diphosphate | cell | - | - | -
r_1064: Octaprenyl-hydroxybenzoate decarboxylase | 3-Octaprenyl-4-hydroxybenzoate ⇌ 2-Octaprenylphenol + CO2 | cell | - | - | -
r_2195: 2-Octaprenylphenol hydroxylase (anaerobic) | 2-Octaprenylphenol + 2 ATP + NAD+ ⇌ 2-Octaprenyl-6-hydroxyphenol + 2 ADP + NADH + 2 Phosphate | cell | - | - | -
r_1410: Undecaprenyl diphosphate synthase | Farnesyl diphosphate + 8 Isopentenyl diphosphate ⇌ 8 Diphosphate + Undecaprenyl diphosphate | cell | - | - | -
r_1413: undecaprenyl-diphosphatase | Undecaprenyl diphosphate ⇌ Phosphate + Undecaprenyl phosphate | cell | 3.6.1.27 | - | -
r_1137: phospho-N-acetylmuramoyl-pentapeptide-transferase (meso-2,6-diaminopimelate) | Undecaprenyl phosphate + UDP-N-acetylmuramoyl-L-alanyl-D-glutamyl-meso-2,6-diaminopimeloyl-D-alanyl-D-alanine ⇌ Undecaprenyl-diphospho-N-acetylmuramoyl-L-alanyl-D-glutamyl-meso-2,6-diaminopimeloyl-D-alanyl-D-alanine + UMP | cell | 2.7.8.13 | - | -
r_1068: orotidine-5'-phosphate decarboxylase | Orotidine 5'-phosphate ⇌ CO2 + UMP | cell | 4.1.1.23 | - | -
r_1402: UDP-sugar hydrolase | UDP-2,3-bis(3-hydroxytetradecanoyl)glucosamine ⇌ 2,3-Bis(3-hydroxytetradecanoyl)-beta-D-glucosaminyl 1-phosphate + UMP | cell | - | - | -
r_0857: Lipid A disaccaride synthase | 2,3-Bis(3-hydroxytetradecanoyl)-beta-D-glucosaminyl 1-phosphate + UDP-2,3-bis(3-hydroxytetradecanoyl)glucosamine ⇌ Lipid A Disaccharide + UDP | cell | 2.4.1.182 | - | -
r_1337: Tetraacyldisaccharide 4'kinase | ATP + Lipid A Disaccharide ⇌ ADP + 2,3,2'3'-Tetrakis(beta-hydroxymyristoyl)-D-glucosaminyl-1,6-beta-D-glucosamine 1,4'-bisphosphate | cell | 2.7.1.130 | - | -
r_1409: UMP kinase | ATP + UMP ⇌ ADP + UDP | cell | 2.7.4.14 | - | -
r_1393: UDP-N-acetylglucosamine-N-acetylmuramyl-(pentapeptide)pyrophosphoryl-undecaprenol N-acetylglucosamine transferase | UDP-N-acetyl-D-glucosamine + Undecaprenyl-diphospho-N-acetylmuramoyl-L-alanyl-D-glutamyl-meso-2,6-diaminopimeloyl-D-alanyl-D-alanine ⇌ Undecaprenyl-diphospho-N-acetylmuramoyl-(N-acetylglucosamine)-L-ala-D-glu-meso-2,6-diaminopimeloyl-D-ala-D-ala + UDP | cell | - | - | -
r_1944: murein polymerizing transglycosylase | 2 Undecaprenyl-diphospho-N-acetylmuramoyl-(N-acetylglucosamine)-L-ala-D-glu-meso-2,6-diaminopimeloyl-D-ala-D-ala ⇌ 2 Undecaprenyl diphosphate + two linked disacharide pentapeptide murein units (uncrosslinked, middle of chain) | cell | - | - | -
r_0970: murein crosslinking transpeptidase 1A:(A2pm->D-ala) (periplasm) | two linked disacharide pentapeptide murein units (uncrosslinked, middle of chain) ⇌ D-Alanine + two disacharide linked murein units, pentapeptide crosslinked tetrapeptide (A2pm->D-ala) (middle of chain) | cell | - | - | -
r_0310: alanine racemase | L-Alanine ⇌ D-Alanine | cell | 5.1.1.1 | - | -
r_0463: D-alanine-D-alanine ligase (reversible) | 2 D-Alanine + ATP ⇌ ADP + D-Alanyl-D-alanine + Phosphate | cell | 6.3.2.4 | - | -
r_1401: UDP-N-acetylmuramoyl-L-alanyl-D-glutamyl-meso-2,6-diaminopimeloyl-D-alanyl-D-alanine synthetase | D-Alanyl-D-alanine + ATP + UDP-N-acetylmuramoyl-L-alanyl-D-gamma-glutamyl-meso-2,6-diaminopimelate ⇌ ADP + Phosphate + UDP-N-acetylmuramoyl-L-alanyl-D-glutamyl-meso-2,6-diaminopimeloyl-D-alanyl-D-alanine | cell | 6.3.2.15 | - | -
r_0015: 1-hydroxy-2-methyl-2-(E)-butenyl 4-diphosphate reductase (ipdp) | 1-hydroxy-2-methyl-2-(E)-butenyl 4-diphosphate + NADH ⇌ Isopentenyl diphosphate + NAD+ | cell | - | - | -
r_1255: pyruvate synthase | CoA + 2 flavodoxin semi oxidized + Pyruvate ⇌ Acetyl-CoA + CO2 + 2 Flavodoxin reduced | cell | 1.2.7.1 | - | -
r_0067: 2-isopropylmalate synthase | 3-Methyl-2-oxobutanoate + Acetyl-CoA ⇌ 3-Carboxy-3-hydroxy-4-methylpentanoate + CoA | cell | 4.1.3.12 | - | -
r_0066: 2-isopropylmalate hydratase | 3-Carboxy-3-hydroxy-4-methylpentanoate ⇌ 2-Isopropylmaleate | cell | 4.2.1.33 | - | -
r_0138: 3-isopropylmalate dehydratase | 2-Isopropylmaleate ⇌ 3-Carboxy-2-hydroxy-4-methylpentanoate | cell | 4.2.1.33 | - | -
r_0139: 3-isopropylmalate dehydrogenase | 3-Carboxy-2-hydroxy-4-methylpentanoate + NAD+ ⇌ 3-Carboxy-4-methyl-2-oxopentanoate + NADH | cell | 1.1.1.85 | - | -
r_0078: 2-Oxo-4-methyl-3-carboxypentanoate decarboxylation | 3-Carboxy-4-methyl-2-oxopentanoate ⇌ 4-Methyl-2-oxopentanoate + CO2 | cell | - | - | -
r_0854: leucine transaminase (irreversible) | 4-Methyl-2-oxopentanoate + L-Glutamate ⇌ 2-Oxoglutarate + L-Leucine | cell | 2.6.1.42 | - | -
r_0245: acetylornithine transaminase | N-Acetyl-L-glutamate 5-semialdehyde + L-Glutamate ⇌ N2-Acetyl-L-ornithine + 2-Oxoglutarate | cell | 2.6.1.11 | - | -
r_0370: aspartate transaminase | L-Glutamate + Oxaloacetate ⇌ 2-Oxoglutarate + L-Aspartate | cell | 2.6.1.1 | - | -
r_0675: glutamate dehydrogenase (NADP) | 2-Oxoglutarate + NADPH + Ammonium ⇌ L-Glutamate + NADP+ | cell | 1.4.1.4 | - | -
r_0349: anthranilate synthase | chorismate + L-Glutamine ⇌ Anthranilate + L-Glutamate + Pyruvate | cell | 4.1.3.27 | - | -
r_0348: anthranilate phosphoribosyltransferase | Anthranilate + 5-Phospho-alpha-D-ribose 1-diphosphate ⇌ Diphosphate + N-(5-Phospho-D-ribosyl)anthranilate | cell | 2.4.2.18 | - | -
r_1211: phosphoribosylanthranilate isomerase (irreversible) | N-(5-Phospho-D-ribosyl)anthranilate ⇌ 1-(2-Carboxyphenylamino)-1-deoxy-D-ribulose 5-phosphate | cell | 5.3.1.24 | - | -
r_0788: indole-3-glycerol-phosphate synthase | 1-(2-Carboxyphenylamino)-1-deoxy-D-ribulose 5-phosphate ⇌ C'-(3-Indolyl)-glycerol 3-phosphate + CO2 | cell | 4.1.1.48 | - | -
r_1367: tryptophan synthase (indoleglycerol phosphate) | C'-(3-Indolyl)-glycerol 3-phosphate ⇌ Glyceraldehyde 3-phosphate + Indole | cell | 4.2.1.20 | - | -
r_0056: 2-dehydro-3-deoxy-phosphogluconate aldolase | 2-Dehydro-3-deoxy-D-gluconate 6-phosphate ⇌ Glyceraldehyde 3-phosphate + Pyruvate | cell | 4.1.2.14 | - | -
r_0695: glyceraldehyde-3-phosphate dehydrogenase | Glyceraldehyde 3-phosphate + NAD+ + Phosphate ⇌ 3-Phospho-D-glyceroyl phosphate + NADH | cell | 1.2.1.12 | - | -
r_1152: phosphoglycerate kinase | 3-Phospho-D-glyceroyl phosphate + ADP ⇌ 3-Phospho-D-glycerate + ATP | cell | 2.7.2.3 | - | -
r_1151: phosphoglycerate dehydrogenase | 3-Phospho-D-glycerate + NAD+ ⇌ 3-Phosphohydroxypyruvate + NADH | cell | 1.1.1.95 | - | -
r_1217: phosphoserine transaminase | 3-Phosphohydroxypyruvate + L-Glutamate ⇌ 2-Oxoglutarate + O-Phospho-L-serine | cell | 2.6.1.52 | - | -
r_0765: histidinol-phosphate transaminase | L-Glutamate + 3-(Imidazol-4-yl)-2-oxopropyl phosphate ⇌ 2-Oxoglutarate + L-Histidinol phosphate | cell | 2.6.1.9 | - | -
r_0806: isocitrate dehydrogenase (NADP) | Isocitrate + NADP+ ⇌ 2-Oxoglutarate + CO2 + NADPH | cell | 1.1.1.42 | - | -
r_0808: isoleucine transaminase | (S)-3-Methyl-2-oxopentanoate + L-Glutamate ⇌ 2-Oxoglutarate + L-Isoleucine | cell | 2.6.1.42 | - | -
r_0815: L-alanine transaminase | L-Glutamate + Pyruvate ⇌ 2-Oxoglutarate + L-Alanine | cell | 2.6.1.2 | - | -
r_1054: O-Phospho-4-hydroxy-L-threonine:2-oxoglutarate aminotransferase | L-Glutamate + 2-Oxo-3-hydroxy-4-phosphobutanoate ⇌ 2-Oxoglutarate + O-Phospho-4-hydroxy-L-threonine | cell | 2.6.1.52 | - | -
r_1081: phenylalanine transaminase | L-Glutamate + Phenylpyruvate ⇌ 2-Oxoglutarate + L-Phenylalanine | cell | 2.6.1.58 | - | -
r_1318: succinyldiaminopimelate transaminase | L-Glutamate + N-Succinyl-2-L-amino-6-oxoheptanedioate ⇌ 2-Oxoglutarate + N-Succinyl-LL-2,6-diaminoheptanedioate | cell | 2.6.1.17 | - | -
r_1376: tyrosine transaminase | 3-(4-Hydroxyphenyl)pyruvate + L-Glutamate ⇌ 2-Oxoglutarate + L-Tyrosine | cell | 2.6.1.5 | - | -
r_1425: valine transaminase | 3-Methyl-2-oxobutanoate + L-Glutamate ⇌ 2-Oxoglutarate + L-Valine | cell | 2.6.1.42 | - | -
r_1375: tyrosine lyase | S-Adenosyl-L-methionine + NADPH + L-Tyrosine ⇌ p-Cresol + 5'-Deoxyadenosine + dehydroglycine + L-Methionine + NADP+ | cell | - | - | -
r_1346: thiazole phosphate synthesis | ATP + dehydroglycine + 1-deoxy-D-xylulose 5-phosphate + IscS with bound sulfur + NADPH ⇌ 4-Methyl-5-(2-phosphoethyl)-thiazole + AMP + CO2 + IscS sulfur acceptor protein + NADP+ + Diphosphate | cell | - | - | -
r_1344: thiamine-phosphate diphosphorylase | 2-Methyl-4-amino-5-hydroxymethylpyrimidine diphosphate + 4-Methyl-5-(2-phosphoethyl)-thiazole ⇌ Diphosphate + Thiamin monophosphate | cell | 2.5.1.3 | - | -
r_1345: thiamine-phosphate kinase | ATP + Thiamin monophosphate ⇌ ADP + Thiamine diphosphate | cell | 2.7.4.16 | - | -
r_0796: ISC [2Fe-2S] regeneration | [2Fe-1S] desulfurated iron-sulfur cluster + IscS with bound sulfur + IscU scaffold protein ⇌ IscS sulfur acceptor protein + IscU with bound [2Fe-2S] cluster | cell | - | - | -
r_0797: ISC [2Fe-2S] Synthesis | FADH2 + 2 Fe2+ + 2 IscS with bound sulfur + IscU scaffold protein ⇌ FAD + 2 IscS sulfur acceptor protein + IscU with bound [2Fe-2S] cluster | cell | - | - | -
r_0798: ISC [2Fe-2S] Synthesis II | FADH2 + 2 Fe2+ + 2 IscS with bound sulfur + IscU with bound [2Fe-2S] cluster ⇌ FAD + 2 IscS sulfur acceptor protein + IscU with two bound [2Fe-2S] clusters | cell | - | - | -
r_0802: ISC Cysteine desulfuration | L-Cysteine + IscS sulfur acceptor protein ⇌ L-Alanine + IscS with bound sulfur | cell | - | - | -
r_0963: MoaD sulfuration (nadh, assumed) | IscS with bound sulfur + MoaD Protein with bound AMP + NADH ⇌ AMP + IscS sulfur acceptor protein + MoaD Protein with thiocarboxylate + NAD+ | cell | - | - | -
r_0968: molybdopterin synthase | cyclic pyranopterin monophosphate + Cu2+ + 2 MoaD Protein with thiocarboxylate ⇌ 2 MoaD Protein with carboxylate + molybdopterin | cell | - | - | -
r_0969: molybdopterin synthase sulfurylase | ATP + MoaD Protein with carboxylate ⇌ MoaD Protein with bound AMP + Diphosphate | cell | - | - | -
r_0965: molybdopterin adenylyltransferase | ATP + molybdopterin ⇌ adenylated molybdopterin + Diphosphate | cell | - | - | -
r_0384: bis-molybdenum cofactor synthase | molybdenum cofactor + adenylated molybdopterin ⇌ AMP + bis-molybdenum cofactor + Cu2+ | cell | - | - | -
r_0386: bis-molybdopterin guanine dinucleotide synthase (single GDP) | bis-molybdenum cofactor + GTP ⇌ bis-molybdopterin mono-guanine dinucleotide + Diphosphate | cell | - | - | -
r_0385: bis-molybdopterin guanine dinucleotide synthase | bis-molybdopterin mono-guanine dinucleotide + GTP ⇌ bis-molybdopterin guanine dinucleotide + Diphosphate | cell | - | - | -
r_0964: molybdenum cofactor synthase | Molybdate + adenylated molybdopterin ⇌ AMP + Cu2+ + molybdenum cofactor | cell | - | - | -
r_0222: 8-amino-7-oxononanoate synthase | L-Alanine + Pimeloyl-[acyl-carrier protein] ⇌ 8-Amino-7-oxononanoate + acyl carrier protein + CO2 | cell | 2.3.1.47 | - | -
r_0297: adenosylmethionine-8-amino-7-oxononanoate transaminase | 8-Amino-7-oxononanoate + S-Adenosyl-L-methionine ⇌ S-Adenosyl-4-methylthio-2-oxobutanoate + 7,8-Diaminononanoate | cell | 2.6.1.62 | - | -
r_0489: dethiobiotin synthase | ATP + CO2 + 7,8-Diaminononanoate ⇌ ADP + Dethiobiotin + Phosphate | cell | 6.3.3.3 | - | -
r_0012: 1-hexadec-7-enoyl-sn-glycerol 3-phosphate O-acyltransferase (n-C16:1) | 1-hexadec-9-enoyl-sn-glycerol 3-phosphate + cis-hexadec-9-enoyl-[acyl-carrier protein] (n-C16:1) ⇌ acyl carrier protein + 1,2-dihexadec-9-enoyl-sn-glycerol 3-phosphate | cell | 2.3.1.51 | - | -
r_0419: CDP-diacylglycerol synthetase (n-C16:1) | CTP + 1,2-dihexadec-9-enoyl-sn-glycerol 3-phosphate ⇌ CDP-1,2-dihexadec-9-enoylglycerol + Diphosphate | cell | 2.7.7.41 | - | -
r_1131: Phosphatidylserine syntase (n-C16:1) | CDP-1,2-dihexadec-9-enoylglycerol + L-Serine ⇌ CMP + phosphatidylserine (dihexadec-9-enoyl, n-C16:1) | cell | 2.7.8.8 | - | -
r_1124: Phosphatidylserine decarboxylase (n-C16:1) | phosphatidylserine (dihexadec-9-enoyl, n-C16:1) ⇌ CO2 + phosphatidylethanolamine (dihexadec-9enoyl, n-C16:1) | cell | 4.1.1.65 | - | -
r_0013: 1-hexadecanoyl-sn-glycerol 3-phosphate O-acyltransferase (n-C16:0) | 1-hexadecanoyl-sn-glycerol 3-phosphate + Palmitoyl-ACP (n-C16:0ACP) ⇌ acyl carrier protein + 1,2-dihexadecanoyl-sn-glycerol 3-phosphate | cell | 2.3.1.51 | - | -
r_0418: CDP-diacylglycerol synthetase (n-C16:0) | CTP + 1,2-dihexadecanoyl-sn-glycerol 3-phosphate ⇌ CDP-1,2-dihexadecanoylglycerol + Diphosphate | cell | 2.7.7.41 | - | -
r_1130: Phosphatidylserine syntase (n-C16:0) | CDP-1,2-dihexadecanoylglycerol + L-Serine ⇌ CMP + phosphatidylserine (dihexadecanoyl, n-C16:0) | cell | 2.7.8.8 | - | -
r_1123: Phosphatidylserine decarboxylase (n-C16:0) | phosphatidylserine (dihexadecanoyl, n-C16:0) ⇌ CO2 + phosphatidylethanolamine (dihexadecanoyl, n-C16:0) | cell | 4.1.1.65 | - | -
r_0150: 3-Oxo-pimeloyl-[ACP] methyl ester synthase | Glutaryl-[acyl-carrier protein] methyl ester + Malonyl-[acyl-carrier protein] ⇌ acyl carrier protein + CO2 + 3-Oxo-pimeloyl-[acyl-carrier protein] methyl ester | cell | 2.3.1.41 | - | -
r_0149: 3-Oxo-pimeloyl-[ACP] methyl ester reductase | NADPH + 3-Oxo-pimeloyl-[acyl-carrier protein] methyl ester ⇌ 3-Hydroxypimeloyl-[acyl-carrier protein] methyl ester + NADP+ | cell | 1.1.1.100 | - | -
r_0148: 3-Oxo-pimeloyl-[ACP] methyl ester dehydratase | 3-Hydroxypimeloyl-[acyl-carrier protein] methyl ester ⇌ Enoylpimeloyl-[acyl-carrier protein] methyl ester | cell | 4.2.1.59 | - | -
r_0564: Enoylpimeloyl-[ACP] methyl ester reductase | Enoylpimeloyl-[acyl-carrier protein] methyl ester + NADPH ⇌ NADP+ + Pimeloyl-[acyl-carrier protein] methyl ester | cell | 1.3.1.10 | - | -
r_1220: Pimeloyl-[ACP] methyl ester esterase | Pimeloyl-[acyl-carrier protein] methyl ester ⇌ Methanol + Pimeloyl-[acyl-carrier protein] | cell | - | - | -
r_0166: 3-oxoacyl-[acyl-carrier-protein] synthase (n-C14:0) | Dodecanoyl-ACP (n-C12:0ACP) + Malonyl-[acyl-carrier protein] ⇌ 3-Oxotetradecanoyl-[acyl-carrier protein] + acyl carrier protein + CO2 | cell | 2.3.1.41 | - | -
r_0154: 3-oxoacyl-[acyl-carrier-protein] reductase (n-C14:0) | 3-Oxotetradecanoyl-[acyl-carrier protein] + NADPH ⇌ (R)-3-Hydroxytetradecanoyl-[acyl-carrier protein] + NADP+ | cell | 1.1.1.100 | - | -
r_1378: UDP-3-O-(3-hydroxymyristoyl)glucosamine acyltransferase | (R)-3-Hydroxytetradecanoyl-[acyl-carrier protein] + UDP-3-O-(3-hydroxytetradecanoyl)-D-glucosamine ⇌ acyl carrier protein + UDP-2,3-bis(3-hydroxytetradecanoyl)glucosamine | cell | - | - | -
r_0257: acyl-[acyl-carrier-protein] synthetase  (n-C12:0) | acyl carrier protein + ATP + Dodecanoate (n-C12:0) ⇌ AMP + Dodecanoyl-ACP (n-C12:0ACP) + Diphosphate | cell | 6.2.1.20 | - | -
r_0259: acyl-[acyl-carrier-protein] synthetase  (n-C16:0) | acyl carrier protein + ATP + Hexadecanoate (n-C16:0) ⇌ AMP + Palmitoyl-ACP (n-C16:0ACP) + Diphosphate | cell | 6.2.1.20 | - | -
r_0706: glycerol-3-phosphate acyltransferase (C16:0) | Glycerol 3-phosphate + Palmitoyl-ACP (n-C16:0ACP) ⇌ 1-hexadecanoyl-sn-glycerol 3-phosphate + acyl carrier protein | cell | 2.3.1.15 | - | -
r_0260: acyl-[acyl-carrier-protein] synthetase  (n-C16:1) | acyl carrier protein + ATP + Hexadecenoate (n-C16:1) ⇌ AMP + cis-hexadec-9-enoyl-[acyl-carrier protein] (n-C16:1) + Diphosphate | cell | 6.2.1.20 | - | -
r_0707: glycerol-3-phosphate acyltransferase (C16:1) | Glycerol 3-phosphate + cis-hexadec-9-enoyl-[acyl-carrier protein] (n-C16:1) ⇌ 1-hexadec-9-enoyl-sn-glycerol 3-phosphate + acyl carrier protein | cell | 2.3.1.15 | - | -
r_0935: Malonyl-CoA-ACP transacylase | acyl carrier protein + Malonyl-CoA ⇌ CoA + Malonyl-[acyl-carrier protein] | cell | 2.3.1.39 | - | -
r_0147: 3-Oxo-glutaryl-[ACP] methyl ester synthase | Malonyl-[acyl-carrier protein] + malonyl-CoA methyl ester ⇌ CO2 + CoA + 3-Oxo-glutaryl-[acyl-carrier protein] methyl ester | cell | - | - | -
r_0146: 3-Oxo-glutaryl-[ACP] methyl ester reductase | NADPH + 3-Oxo-glutaryl-[acyl-carrier protein] methyl ester ⇌ 3-Hydroxyglutaryl-[acyl-carrier protein] methyl ester + NADP+ | cell | 1.1.1.100 | - | -
r_0145: 3-Oxo-glutaryl-[ACP] methyl ester dehydratase | 3-Hydroxyglutaryl-[acyl-carrier protein] methyl ester ⇌ Enoylglutaryl-[acyl-carrier protein] methyl ester | cell | 4.2.1.59 | - | -
r_0563: Enoylglutaryl-[ACP] methyl ester reductase | Enoylglutaryl-[acyl-carrier protein] methyl ester + NADPH ⇌ Glutaryl-[acyl-carrier protein] methyl ester + NADP+ | cell | 1.3.1.10 | - | -
r_1391: UDP-N-acetylglucosamine acyltransferase | (R)-3-Hydroxytetradecanoyl-[acyl-carrier protein] + UDP-N-acetyl-D-glucosamine ⇌ acyl carrier protein + UDP-3-O-(3-hydroxytetradecanoyl)-N-acetylglucosamine | cell | 2.3.1.129 | - | -
r_1379: UDP-3-O-acetylglucosamine deacetylase | UDP-3-O-(3-hydroxytetradecanoyl)-N-acetylglucosamine ⇌ Acetate + UDP-3-O-(3-hydroxytetradecanoyl)-D-glucosamine | cell | - | - | -
r_0225: acetate kinase | Acetate + ATP ⇌ Acetyl phosphate + ADP | cell | 2.7.2.1 | - | -
r_1218: phosphotransacetylase | Acetyl phosphate + CoA ⇌ Acetyl-CoA + Phosphate | cell | 2.3.1.8 | - | -
r_0224: acetaldehyde dehydrogenase (acetylating) | Acetaldehyde + CoA + NAD+ ⇌ Acetyl-CoA + NADH | cell | 1.2.1.10 | - | -
r_0230: acetyl-CoA C-acetyltransferase | 2 Acetyl-CoA ⇌ Acetoacetyl-CoA + CoA | cell | 2.3.1.9 | - | -
r_0135: 3-hydroxyacyl-CoA dehydrogenase (acetoacetyl-CoA) | Acetoacetyl-CoA + NADH ⇌ (S)-3-Hydroxybutanoyl-CoA + NAD+ | cell | 1.1.1.35 | - | -
r_0120: 3-hydroxyacyl-CoA dehydratase (3-hydroxybutanoyl-CoA) | (S)-3-Hydroxybutanoyl-CoA ⇌ Crotonoyl-CoA | cell | 4.2.1.17 | - | -
r_0266: acyl-CoA dehydrogenase (butanoyl-CoA) | Crotonoyl-CoA + FADH2 ⇌ Butanoyl-CoA + FAD | cell | 1.3.99.2 | - | -
r_0231: acetyl-CoA C-acyltransferase (butanoyl-CoA) (r) | Acetyl-CoA + Butanoyl-CoA ⇌ 3-Oxohexanoyl-CoA + CoA | cell | 2.3.1.16 | - | -
r_0131: 3-hydroxyacyl-CoA dehydrogenase (3-oxohexanoyl-CoA) | 3-Oxohexanoyl-CoA + NADH ⇌ (S)-3-Hydroxyhexanoyl-CoA + NAD+ | cell | 1.1.1.35 | - | -
r_0124: 3-hydroxyacyl-CoA dehydratase (3-hydroxyhexanoyl-CoA) | (S)-3-Hydroxyhexanoyl-CoA ⇌ trans-Hex-2-enoyl-CoA | cell | 4.2.1.17 | - | -